Relations of Homo sapiens FAM83C in Comparative Toxicogenomics Database, through Pathway Commons

FAM83C is affected by Arsenic [PMID 32525701]; aflatoxin B1 [PMID 30157460]; aristolochic acid A [PMID 33212167]; benzo[a]pyrene [PMID 27901495]; bis(2-ethylhexyl) phthalate [PMID 31163220]; permethrin [PMID 37047231]; sodium dodecyl sulfate [PMID 31734321]; valproic acid [PMID 29154799].